Reaction: alpha-D-xylulofuranose + ATP = D-xylulose 5-phosphate + H(+) + ADP
Mass and charge balanced.
Compounds:
- alpha-D-xylulofuranose (MNXM1371293; chebi:188998), C5H10O5, charge 0, SMILES OC[C@]1(O)OC[C@@H](O)[C@@H]1O
- ATP (MNXM3; chebi:30616), C10H12N5O13P3, charge -4, SMILES NC1=NC=NC2=C1N=CN2[C@@H]1O[C@H](COP(=O)([O-])OP(=O)([O-])OP(=O)([O-])[O-])[C@@H](O)[C@H]1O
- D-xylulose 5-phosphate (MNXM186; chebi:57737), C5H9O8P, charge -2, SMILES O=C(CO)[C@@H](O)[C@H](O)COP(=O)([O-])[O-]
- H(+) (MNXM1; mnx:PROTON), H, charge 1, SMILES [H+]
- ADP (MNXM40333; chebi:456216), C10H12N5O10P2, charge -3, SMILES NC1=NC=NC2=C1N=CN2[C@@H]1O[C@H](COP(=O)([O-])OP(=O)([O-])[O-])[C@@H](O)[C@H]1O

The same reaction in each source database:
- KEGG: ATP + D-Xylulose <=> ADP + D-Xylulose 5-phosphate
- ModelSEED: ATP + D-Lyxulose = ADP + H+ + D-Xylulose5-phosphate

Names: ATP:D-xylulose 5-phosphotransferase; D-xylulokinase; R01639; Xylulokinase; xylulokinase (phosphorylating); xylulose kinase; rxn1616_r; rxn1616_v; xylulokinase
EC numbers: 2.7.1.17 (xylulokinase)
Source identifiers: KEGG R01639, ModelSEED rxn01199, ModelSEED rxn32114, ModelSEED rxn32122
MetaNetX MNXR197793
